MNXR162637: reaction in the MetaNetX namespace

Reaction: L-selenocystathionine (MNXM1094112) + H2O (WATER) = Seleno-L-homocysteine (MNXM1094113) + pyruvate (MNXM23) + NH4(+) (MNXM729302)
Not balanced or not checked.

The same reaction in each source database:
- BiGG SELCYH: Ammonium + Pyruvate + Seleno-L-homocysteine = H2O H2O + L-selenocystathionine
